MNXR130915: chymase

Reaction: angiotensin I + H2O = His-Pro + angiotensin II
Not balanced or not checked.
Compounds:
- angiotensin I (MNXM10710; chebi:147350), C62H89N17O14, charge 0, SMILES CC[C@H](C)[C@H](NC(=O)[C@H](CC1=CC=C(O)C=C1)NC(=O)[C@@H](NC(=O)[C@H](CCCNC(N)=[NH2+])NC(=O)[C@@H]([NH3+])CC(=O)[O-])C(C)C)C(=O)N[C@@H](CC1=CN=CN1)C(=O)N1CCC[C@H]1C(=O)N[C@@H](CC1=CC=CC=C1)C(=O)N[C@@H](CC1=CNC=N1)C(=O)N[C@@H](CC(C)C)C(=O)[O-]
- H2O (WATER; mnx:WATER), H2O, charge 0, SMILES [H]O[H]
- His-Pro (MNXM1363647; sabiorkM:26145), C11H16N4O3, charge 0, SMILES NC(CC1=CN=CN1)C(=O)N1CCCC1C(=O)O
- angiotensin II (MNXM3036; chebi:58506), C50H71N13O12, charge 0, SMILES CC[C@H](C)[C@H](NC(=O)[C@H](CC1=CC=C(O)C=C1)NC(=O)[C@@H](NC(=O)[C@H](CCCNC(N)=[NH2+])NC(=O)[C@@H]([NH3+])CC(=O)[O-])C(C)C)C(=O)N[C@@H](CC1=CN=CN1)C(=O)N1CCC[C@H]1C(=O)N[C@@H](CC1=CC=CC=C1)C(=O)[O-]
EC numbers: 3.4.21.39 (chymase)

The same reaction in each source database:
- SABIO-RK 11920: H2O + Angiotensin I = Angiotensin II + His-Pro
